Organism: Homo sapiens

Regulation collected from pathway and interaction resources:
AR (Androgen receptor) regulates transcription of [this gene product] [HTRIdb; PMID 20610535]
Binding partners, no direction known: CDR2 [HPRD, IntAct, Lit-BM-17, SPIKE; PMID 11988016, 17145710]; CEP55 [HuRI, IntAct; PMID 25416956, 32296183]; DDIT4L [HuRI, IntAct; PMID 25416956, 32296183]; HDAC1 [HPRD, SPIKE; PMID 14506250, 17145710]; MRFAP1 [BioGRID, HINT, HPRD, HuRI, IntAct, SPIKE; PMID 14506250, 17353931, 33961781, 25416956, 32296183, 17145710]; MRFAP1L1 [HINT, HuRI, IntAct; PMID 33961781, 25416956, 32296183]; MRGBP [HINT, HPRD, HuRI, IntAct, SPIKE; PMID 12963728, 15647280, 16230350, 33961781, 25416956, 32296183, 17145710]; RB1 [HPRD, SPIKE; PMID 14506250, 17145710]; VPS72 [HINT, SPIKE; PMID 15647280, 33961781, 17145710]; ZNF48 [HuRI, IntAct; PMID 32296183]

Intercellular roles and location: intracellular

Target: MORF4L2
Identifier: Q15014
Protein name: Mortality factor 4-like protein 2